Organism: Homo sapiens

Regulation collected from pathway and interaction resources:
1. ATM (Serine-protein kinase ATM) acts on [this gene product] [SPIKE; PMID 17525332]
2. AR (Androgen receptor) regulates transcription of [this gene product] [HTRIdb; PMID 20610535]
3. FOXP3 (Forkhead box protein P3) regulates transcription of [this gene product] [HTRIdb; PMID 20554955]
4. Binding partners, no direction known: GAN [HINT, IntAct; PMID 33961781, 25036637]; HCFC2 [HINT, IntAct; PMID 33961781, 25036637]; KLHDC10 [HINT, Lit-BM-17, SPIKE; PMID 20562859, 25036637]; KLHDC2 [HINT, IntAct; PMID 33961781, 25036637]; KLHDC8A [HINT, IntAct; PMID 33961781, 25036637]; KLHL15 [HINT, IntAct; PMID 33961781, 25036637]; KLHL22 [HINT, IntAct; PMID 33961781, 25036637]; KLHL23 [HINT, IntAct, Lit-BM-17; PMID 33961781, 25036637]; KLHL29 [HINT, IntAct; PMID 33961781, 25036637]; KLHL6 [HINT, IntAct; PMID 33961781, 25036637]; UBE2I [HPRD, SPIKE; PMID 16189514, 16713569]

Intercellular roles and location: intracellular

Target: NUDCD3
Identifier: Q8IVD9
Protein name: NudC domain-containing protein 3